iron reduction and absorption in an organism that the file does not name
Subsystem of OptFlux repository model iCyc792, a genome-scale metabolic model of an organism that the file does not name. It holds 1 reaction and 1 gene.
The model file names no subsystems; reactions are grouped by the subsystem or pathway that their identifiers have in BiGG, VMH, KEGG or MetaCyc, so a group may be only a fragment of its pathway.

1. NADH:Fe2+ oxidoreductase, EC 1.16.1.7
   NADH + 2 fe3 -> NAD + H+ + 2 Fe2+  (cytosol)
   Genes: PCC7424_3022